MNXR114585: reaction in the MetaNetX namespace

Reaction: 5'''-epi-Lividomycin B (MNXM164324) = Paromomycin II (MNXM67668)
Not balanced or not checked.

The same reaction in each source database:
- KEGG R11287: Paromomycin II <=> 5'''-epi-Lividomycin B
